MNXR175114: xenobiotic-transporting ATPase

Reaction: 5''-phosphoribostamycin [side 1] + H(+) [side 2] + ADP [side 2] + phosphate [side 2] = 5''-phosphoribostamycin [side 2] + ATP [side 2] + H2O [side 2]
Mass and charge balanced. Transport between compartments.
EC numbers: 3.6.3.44 (Transferred entry: 7.6.2.2)

The same reaction in each source database:
- ModelSEED rxn18812 (xenobiotic-transporting ATPase; 3.6.3.44-RXN.ce.metaexp.CPD-14178_CPD-14178; ATP phosphohydrolase (steroid-exporting); ATP phosphohydrolase (xenobiotic-exporting); MDR protein; P-glycoprotein; PDR protein; multidrug-resistance protein; pleiotropic-drug-resistance protein; steroid-transporting ATPase): H2O [inside] + ATP [inside] + 5''-Phosphoribostamycin [inside] = ADP [inside] + Phosphate [inside] + H+ [inside] + 5''-Phosphoribostamycin [outside]
